Automatic matches of the figure's words to Homo sapiens gene names (unchecked): IGF2BP2, IGF1R, HMGA2, CCND2, IGF2

Caption: Over-expression of Lin28b in HNSCC cells inhibits let-7 miRNA family biogenesis. In turn, down-regulation of mature Let-7 miRNAs in Lin28b-expressing cells allows the over-expression of several Let-7 gene targets with known roles in tumor progression, such as HMGA2, and CCND2. Furthermore, down-regulation of Let-7 miRNAs in Lin28b-expressing cells also leads to up regulation of several genes in the IGF pathway such as IGF1R, and IGF2BP2, which promotes tumor survival under stress conditions.
Paper: Lin28b Promotes Head and Neck Cancer Progression via Modulation of the Insulin-Like Growth Factor Survival Pathway. Nehad M. Alajez, et al. Oncotarget. 2012 Dec;3(12):1641-1652. PMC3681501, Figure 5
Pathway figure: Lin28b Promotes Head and Neck Cancer Progression via Modulation of the Insulin-Like Growth Factor Survival Pathway
